One subsystem of Chang2011_MetabolicNetworkReconstruction_ChlamydomonasReinhardtii (BioModels MODEL1106200000), a genome-scale metabolic model of Chlamydomonas reinhardtii: 12 reactions.

1. acetyl-CoA transport (eyespot)
   Acetyl-CoA [chloroplast] <-> Acetyl-CoA [eyespot]

2. acetate transport, eyespot
   Acetate [chloroplast] <-> Acetate [eyespot]

3. CoA transport (eyespot)
   CoA [chloroplast] <-> CoA [eyespot]

4. water transport, eyespot
   H2O [chloroplast] <-> H2O [eyespot]

5. Hexadecanoate (n-C16:0) transport, eyespot
   Hexadecanoate (n-C16:0) [chloroplast] <-> Hexadecanoate (n-C16:0) [eyespot]

6. hydrogen transport, eyespot
   H+ [chloroplast] <-> H+ [eyespot]

7. nadh transport, eyespot
   NADH [chloroplast] <-> NADH [eyespot]

8. nadph transport, eyespot
   NADPH [chloroplast] <-> NADPH [eyespot]

9. nadp transport, eyespot
   NADP+ [chloroplast] <-> NADP+ [eyespot]

10. nad transport, eyespot
   NAD+ [chloroplast] <-> NAD+ [eyespot]

11. palmitoyl-CoA transport (eyespot)
   Palmitoyl-CoA (n-C16:0CoA) [chloroplast] <-> Palmitoyl-CoA (n-C16:0CoA) [eyespot]

12. retinal transport (eyespot)
   all-trans-Retinal [chloroplast] <-> all-trans-Retinal [eyespot]

Subsystem: Transport, eyespot